MPEP
Type: synthetic organic

Targets:
1. mGlu4 receptor [GRM4] (allosteric modulator, positive, non-selective; pEC50 6.3-6.6; human; obtained in the presence of L-AP4; PMID 12684257)
2. mGlu5 receptor [GRM5] (allosteric modulator, negative; pIC50 7.4-7.7; human; PMID 11814808, 10530811)